Reaction catalysed:
- (S)-acetoin + NAD(+) = diacetyl + NADH + H(+)
Rhea reactions: (S)-acetoin + NAD(+) = diacetyl + NADH + H(+) (RHEA:27286)

Swiss-Prot proteins (11 in 11 organisms):
- Corynebacterium glutamicum (Brevibacterium saccharolyticum): budC (Q9ZNN8)
- Klebsiella pneumoniae: budC (Q48436)
- Klebsiella terrigena (Raoultella terrigena): budC (Q04520)
- Staphylococcus aureus (strain COL): butA (Q5HJP2)
- Staphylococcus aureus (strain MRSA252): butA (Q6GKH9)
- Staphylococcus aureus (strain MSSA476): butA (Q6GCZ8)
- Staphylococcus aureus (strain MW2): butA (P66776)
- Staphylococcus aureus (strain Mu50 / ATCC 700699): butA (P66775)
- Staphylococcus aureus (strain N315): butA (P99120)
- Staphylococcus epidermidis (strain ATCC 12228 / FDA PCI 1200): butA (Q8CQD2)
- Staphylococcus epidermidis (strain ATCC 35984 / DSM 28319 / BCRC 17069 / CCUG 31568 / BM 3577 / RP62A): butA (Q5HKG6)

This is EC 1.1.1.304, diacetyl reductase [(S)-acetoin forming].
Other names: (S)-acetoin dehydrogenase
Class: Oxidoreductases (EC 1.-.-.-) > Acting on the CH-OH group of donors (EC 1.1.-.-) > With NAD(+) or NADP(+) as acceptor (EC 1.1.1.-)
Comments:
- The reaction is catalyzed in the reverse direction.
- This activity is usually associated with butanediol dehydrogenase activity (EC 1.1.1.4 or EC 1.1.1.76).
- While the butanediol dehydrogenase activity is reversible, diacetyl reductase activity is irreversible.
- This enzyme has been reported in the bacteria Geobacillus stearothermophilus, Enterobacter aerogenes and Klebsiella pneumoniae.
- Different from EC 1.1.1.303.
- Formerly EC 1.1.1.5.
